Reaction: H+ + NADPH + O2 + 2-Hexaprenylphenol <-> H2O + NADP+ + 2-Hexaprenyl-6-hydroxyphenol (SABIO-RK)